A KEGG ortholog group

[Reactions catalysed]
- Formate + NAD+ <=> H+ + CO2 + NADH (R00519)

[Pathways]
- Glyoxylate and dicarboxylate metabolism (map00630)
- Methane metabolism (map00680)
- Metabolic pathways (map01100)
- Microbial metabolism in diverse environments (map01120)
- Carbon metabolism (map01200)

[Functional classification]
- Enzymes > 1. Oxidoreductases > 1.17  Acting on CH or CH2 groups > 1.17.1  With NAD+ or NADP+ as acceptor > 1.17.1.9  formate dehydrogenase

This ortholog is formate dehydrogenase beta subunit.
KEGG ortholog K22515
Symbol: fdwB
EC: 1.17.1.9

[Cross-references]
- COG: COG1894 COG1905
- GO: 0008863

[References]
- Pohlmann A et al. Genome sequence of the bioplastic-producing "Knallgas" bacterium Ralstonia eutropha H16. Nat Biotechnol 24:1257-62 (2006) doi:10.1038/nbt1244
